Fanconi anemia and checkpoint recovery (SBML model, repository sybila/biodivine-boolean-models)

Publication: PMID 26385365

The FA/BRCA pathway repairs DNA interstrand crosslinks. Mutations in this pathway cause Fanconi anemia (FA), a chromosome instability syndrome with bone marrow failure and cancer predisposition. Upon DNA damage, normal and FA cells inhibit the cell cycle progression, until the G2/M checkpoint is turned off by the checkpoint recovery, which becomes activated when the DNA damage has been repaired. Interestingly, highly damaged FA cells seem to override the G2/M checkpoint. In this study we explored with a Boolean network model and key experiments whether checkpoint recovery activation occurs in FA cells with extensive unrepaired DNA damage. Computational simulations suggested that in FA mutants checkpoint recovery activity inhibits the checkpoint components despite unrepaired DNA damage, a behavior that we did not observed in wild-type simulations. This result implies that FA cells would eventually reenter the cell cycle after a DNA damage induced G2/M checkpoint arrest, but before the damage has been fixed. We observed that FA-A cells activate the G2/M checkpoint and arrest in G2 phase, but eventually reach mitosis and divide with unrepaired DNA damage, thus resolving the initial checkpoint arrest. Based on our model result we look for ectopic activity of checkpoint recovery components. We found that checkpoint recovery components, such as PLK1, are expressed to a similar extent as normal undamaged cells do, even though FA-A cells harbor highly damaged DNA. Our results show that FA cells, despite extensive DNA damage, do not loss the capacity to express the transcriptional and protein components of checkpoint recovery that might eventually allow their division with unrepaired DNA damage. This might allow cell survival but increases the genomic instability inherent to FA individuals and promotes cancer.

Compartments: cytosol

Species
- ADD: symbol S_1; initial 0; levels 0-1. DNA adducts
- FAHRR: symbol S_2; initial 0; levels 0-1. This node represents the proteins that act in the Homologous Recombination Repair pathway, including FANCD1N, RAD51, HRR, ssDNARPA, FANCJMLH1, MRN, and BRCA1.
- FANCD2I: symbol S_3; initial 0; levels 0-1. Fanconi anemia group I protein/ Fanconi anemia group D2 protein Gene Name: FANCI/FANCD2 UniProt ID: Q9NVI1/Q9BXW9 Gene ID: 55215/2175
- ICL: symbol S_4; initial 0; levels 0-1. Interstrand cross links
- NHEJ: symbol S_5; initial 0; levels 0-1. DNA End Joining Repair protein For more info: http://www.ncbi.nlm.nih.gov/mesh/?term=nhej
- TLS: symbol S_6; initial 0; levels 0-1. Proliferation cell nuclear antigen (PCNA), translesion synthesis (TLS) Abbreviated from PCNATLS to TLS UniProt AccessionID: P12004
- FAcore: symbol S_7; initial 0; levels 0-1. FA core complex
- HRR2: symbol S_8; initial 0; levels 0-1. Homologous Recombination repair This node represents the alternative Homologous Recombination Repair Pathway
- p53: symbol S_9; initial 0; levels 0-1. Cellular tumor antigen p53 Gene Name: TP53 UniProt ID: P04637 NCBI Gene ID: 7157
- ATM: symbol S_10; initial 0; levels 0-1. Ataxia Telangiectasia Mutated UniProt ID: Q13315 Gene Name: ATM Gene ID: 472
- DSB	: symbol S_11; initial 0; levels 0-1. Double-strand break
- NUC2: symbol S_12; initial 0; levels 0-1. Nuclease mediated ICL incision
- CHKREC: symbol S_13; initial 0; levels 0-1. Checkpoint Recovery Process
- ATR: symbol S_14; initial 0; levels 0-1. Gene Name: ATR Ataxia Telangiectasia and Rad3-Related checkpoint protein UniProt ID: Q13535 Gene ID: 545
- NUC1: symbol S_15; initial 0; levels 0-1. Nuclease mediated ICL incision

Logical rules
- ADD: level 1 if S_15 = 1 and not (S_6 = 1) or S_12 = 1 and not (S_6 = 1) or S_15 = 1 and S_12 = 1 and not (S_6 = 1); otherwise 0
   inputs: NUC2 (activates), NUC1 (activates), TLS (inhibits)
   NUC1 and NUC2 activate ADD. TLS inhibits ADD.
- FAHRR: level 1 if S_3 = 1 and S_11 = 1 and not (S_5 = 1 and S_13 = 1); otherwise 0
   inputs: NHEJ (inhibits), FANCD2I (activates), CHKREC (regulates), DSB	 (activates)
   FANCD2I in conjunction with DSB activates FAHRR. NHEJ in conjunction with CHKREC inhibits FAHRR.
- FANCD2I: level 1 if S_7 = 1 and (S_11 = 1 and (S_10 = 1 or S_14 = 1) or S_10 = 1 or S_14 = 1) and not (S_13 = 1); otherwise 0
   inputs: FAcore (activates), CHKREC (inhibits), DSB	 (activates), ATM (activates), ATR (activates)
   FAcore in conjunction with ATM or ATR, or DSB with ATR or ATM activate FANCD21. CHKREC inhibits FANCD21.
- ICL: level 1 if S_4 = 1 and not (S_11 = 1); otherwise 0
   inputs: ICL (activates), DSB	 (inhibits)
   ICL activates itself. DSB inhibits ICL.
- NHEJ: level 1 if S_12 = 1 and S_11 = 1 and not (S_8 = 1 or S_2 = 1 or S_13 = 1); otherwise 0
   inputs: NUC2 (activates), FAHRR (inhibits), CHKREC (inhibits), DSB	 (activates), HRR2 (inhibits)
   DSB in conjuction with NUC2 activates NHEJ. CHKREC, HRR2, or FAHRR inhibit NHEJ.
- TLS: level 1 if S_7 = 1 and S_1 = 1 and not (S_13 = 1) or S_1 = 1 and not (S_13 = 1); otherwise 0
   inputs: FAcore (activates), ADD (activates), CHKREC (inhibits)
   ADD activates TLS. CHKREC inhibits TLS. FAcore in conjunction with ADD activates TLS.
- FAcore: level 1 if S_4 = 1 and (S_10 = 1 or S_14 = 1) and not (S_13 = 1); otherwise 0
   inputs: ICL (activates), CHKREC (inhibits), ATM (activates), ATR (activates)
   ICL in conjunction with ATM or ATR activates FAcore. CHKREC negatively regulates FAcore.
- HRR2: level 1 if S_6 = 1 and S_12 = 1 and S_11 = 1 and not (S_5 = 1 or S_13 = 1 or S_2 = 1) or S_12 = 1 and S_4 = 1 and S_5 = 1 and S_11 = 1 and not (S_13 = 1 or S_2 = 1); otherwise 0
   inputs: NUC2 (activates), ICL (activates), NHEJ (dual effect), FAHRR (inhibits), CHKREC (inhibits), DSB	 (activates), TLS (activates)
   NHEJ in conjunction with ICL, DSB, and NUC2 activates HRR2. FAHRR inhibits HRR2. NHEJ inhibits HRR2. TLS in conjunction with DSB and NUC2 activates HRR2. CHKREC inhibits HRR2.
- p53: level 1 if S_5 = 1 and not (S_13 = 1) or S_10 = 1 and not (S_13 = 1) or S_14 = 1 and not (S_13 = 1); otherwise 0
   inputs: NHEJ (activates), CHKREC (inhibits), ATM (activates), ATR (activates)
   NHEJ, ATM, or ATR activates p53. CHKREC inhibits p53.
- ATM: level 1 if S_14 = 1 and not (S_7 = 1 or S_13 = 1) or S_11 = 1 and not (S_7 = 1 or S_13 = 1); otherwise 0
   inputs: FAcore (inhibits), CHKREC (inhibits), DSB	 (activates), ATR (activates)
   ATR activates ATM. DSB activates ATM. CHKREC inhibits ATM. FAcore inhibits ATM.
- DSB	: level 1 if S_15 = 1 and not (S_2 = 1 or S_8 = 1 or S_5 = 1) or S_12 = 1 and not (S_2 = 1 or S_8 = 1 or S_5 = 1); otherwise 0
   inputs: NUC2 (activates), NHEJ (inhibits), FAHRR (inhibits), NUC1 (activates), HRR2 (inhibits)
   NUC2 activates DSB. HRR2 inhibits DSB. NHEJ inhibits DSB. FAHRR inhibits DSB. NUC1 activates DSB.
- NUC2: level 1 if S_4 = 1 and (S_10 = 1 or S_14 = 1) and not (S_7 = 1 and S_3 = 1) or S_15 = 1 and S_4 = 1 and S_9 = 1 and not (S_7 = 1 and S_3 = 1); otherwise 0
   inputs: ICL (activates), FAcore (inhibits), FANCD2I (regulates), NUC1 (activates), ATM (activates), ATR (activates), p53 (activates)
   NUC1 in conjunction with p53 and ICL activates NUC2. ICL in conjunction with ATM or ATR activates NUC2. FAcore and FANCD21 activates NUC2.
- CHKREC: level 1 if S_6 = 1 and not (S_11 = 1) or S_8 = 1 and not (S_11 = 1) or S_2 = 1 and not (S_11 = 1) or S_5 = 1 and not (S_11 = 1) or not (S_4 = 1 or S_5 = 1 or S_2 = 1 or S_1 = 1 or S_13 = 1 or S_11 = 1 or S_8 = 1 or S_6 = 1); otherwise 0
   inputs: ICL (inhibits), NHEJ (activates), FAHRR (activates), ADD (inhibits), CHKREC (inhibits), DSB	 (inhibits), HRR2 (activates), TLS (activates)
   TLS, NHEJ, HRR2, or FAHRR activate sCHKREC. CHKREC inactivates itself. DSB inhbits CHKREC. ADD inhibits CHKREC. ICL inhibits CHKREC.
- ATR: level 1 if S_4 = 1 and not (S_13 = 1) or S_10 = 1 and not (S_13 = 1); otherwise 0
   inputs: ICL (activates), CHKREC (inhibits), ATM (activates)
   CHKREC inhibits ATR. ATM activates ATR. ICL activates ATR.
- NUC1: level 1 if S_3 = 1 and S_4 = 1; otherwise 0
   inputs: ICL (activates), FANCD2I (activates)
   FANCD21 in conjunction with ICL activates NUC1.